3-(2-cyano-3-(trifluoromethyl)phenoxy)phenyl-4,4,4-trifluoro-1-butanesulfonate
Rattus norvegicus, Comparative Toxicogenomics Database, MeSH C498148

Interactions in context:
- 3-(2-cyano-3-(trifluoromethyl)phenoxy)phenyl-4,4,4-trifluoro-1-butanesulfonate analog inhibits the reaction [3-(2-hydroxy-4-(1,1-dimethylheptyl)phenyl)-4-(3-hydroxypropyl)cyclohexanol binds to CNR1 protein] (PMID 21880487)
- 3-(2-cyano-3-(trifluoromethyl)phenoxy)phenyl-4,4,4-trifluoro-1-butanesulfonate inhibits the reaction [3-(2-hydroxy-4-(1,1-dimethylheptyl)phenyl)-4-(3-hydroxypropyl)cyclohexanol binds to CNR1 protein] (PMID 21880487)
